The Pore-forming Porcine Reproductive and Respiratory Syndrome Virus Viroporin (PRRSV) Family (TC 1.A.116)
============================================================

Transporter Classification Database family. Class 1: Channels/Pores; subclass 1.A: α-Type Channels. 7 transport systems.

1.A.116.1.1  Pore-forming envelope viroporin protein, GP2b, of 70 aas and 1 (or 2) TMSs. See family description for deetails (Lee and Yoo 2006).
Example: Viroporin of Porcine reproductive and respiratory syndrome virus (PRRSV)
Substrates: ion
Protein: GP2b (P0C6Y6) - Envelope small membrane protein - Porcine reproductive and respiratory syndrome virus (strain Lelystad) (PRRSV) - 1 TMS - Virion membrane / Single-pass type I membrane protein

1.A.116.1.2  E (envelope) protein of 80 aas and 1 TMS.
Example: E protein of Kibale red colobus virus 1
Protein: AHH53549.1 - E protein - Kibale red colobus virus 1 - 1 TMS

1.A.116.1.3  ORF2b of 70 aas and 1 TMS
Example: ORF2b of Rodent arterivirus
Protein: ATP66646.1 - ORF2b - Rodent arterivirus - 1 TMS

1.A.116.1.4  E protein of 74 aas and 1 TMS
Example: E protein of African pouched rat arterivirus
Protein: YP_009118962.1 - E protein - African pouched rat arterivirus - 1 TMS

1.A.116.1.5  E protein of 76 aas and 1 TM
Example: E protein of Mikumi yellow baboon virus 1
Protein: AIP91276.1 - E protein - Mikumi yellow baboon virus 1 - 1 TMS

1.A.116.1.6  GP2a protein of 67 aas and 1 TMS. It may function as a viroporin in the virion envelope that facilitates uncoating of the virus in order to release the genomic RNA into the cytoplasm for subsequent replication.
Example: GP2a protein of Equine arteritis virus (strain Bucyrus) (EAV)
Protein: GP2a (Q91DM1) - Envelope small membrane protein - Equine arteritis virus (strain Bucyrus) (EAV) - 1 TMS - Virion membrane / Single-pass type I membrane protein

1.A.116.1.7  ORF4a of 79 aas and 1 TMS.
Example: ORF4a of Simian hemorrhagic fever virus
Substrates: ion
Protein: AGA19094.1 - ORF4a - Simian hemorrhagic fever virus - 1 TMS